HPRT1 (Homo sapiens): relations recorded in HumanCyc
These relations were computed from reaction records, so a cited paper may support only one of the underlying steps.

HPRT1 catalyses a step that follows the step catalysed by PRPS1 [PMID 1282899, 2738157, 3008106, 4328836, 5767308, 6093778 and 6 more]; PRPS1L1 [PMID 1282899, 2738157, 4328836, 5767308, 6093778, 6300847 and 3 more]; PRPS2 [PMID 1282899, 2738157, 3008106, 4328836, 5767308, 6093778 and 6 more]; QTRT1 [PMID 9132023, 11255023, 20354154]; QTRT2 [PMID 9132023, 11255023, 20354154]; UCKL1 [PMID 6093778, 9132023].
HPRT1 catalyses a step that precedes the step catalysed by GMPR [PMID 3008106, 6093778, 6853490, 8188226, 9132023, 12009299]; GMPR2 [PMID 3008106, 6093778, 6853490, 8188226, 9132023, 12009299]; NT5C2 [PMID 3008106, 6093778, 6853490, 8450671, 9132023, 10766785 and 1 more].